L-arginine biosynthesis in Staphylococcus epidermidis

Class: Amino-acid biosynthesis

Sub-pathway: L-arginine from L-ornithine and carbamoyl phosphate
Step 1 of 3: Ornithine carbamoyltransferase, gene argF, UniProt P0C0N0, EC 2.1.3.3
  carbamoyl phosphate + L-ornithine = L-citrulline + phosphate + H(+) [RHEA:19513]
  Location: Cytoplasm
